ANTXR2 (anthrax toxin receptor 2)
Signalling relations curated in SPIKE. Organism: Homo sapiens.

Interacts with: SMAD2 (Y2H) [PMID 15231748]; LRP6 (Y2H) [PMID 17145710]